CD1D: pathway-derived functional interactions
Reactome functional interaction network. Organism: Homo sapiens.

- CD1D is acted on by [expression control] LEF1.
- CD1D is functionally linked, without direction, to [same complex, shared input] CD247, CD3D, CD3E, CD3G, TRAC, TRAV19, TRAV29DV5, TRAV8-4, TRBC1, TRBV12-3, TRBV7-9.
- CD1D is functionally linked, without direction, to [same complex] B2M.